Paclobutrazol
KEGG compound C18479

[Properties]
  Formula: C15H20ClN3O
  Exact mass: 293.1295
  Mol weight: 293.79

[Classification]
  Pesticides > Pesticides > Plant growth regulators > Growth inhibitors / retardants

[Cross-references]
  CAS: 76738-62-0
  PubChem: 124489153
